Celiprolol
Rattus norvegicus, Comparative Toxicogenomics Database, MeSH D017272

Effects on cell and tissue processes:
- [Plant Extracts affects metabolic process] which results in decreased abundance of Celiprolol, in Serum (PMID 34089294)
- Celiprolol results in increased mitotic cell cycle, in Aorta, Muscle, Smooth, Vascular, Cells (PMID 7679155)
